RHEA:85107: (6Z,9Z,12Z,15Z)-octadecatetraenoyl-CoA + oxidized [electron-transfer flavoprotein] + H(+) = (2E,6Z,9Z,12Z,15Z)-octadecapentaenoyl-CoA + reduced [electron-transfer flavoprotein]

Left side:
- (6Z,9Z,12Z,15Z)-octadecatetraenoyl-CoA [(6Z,9Z,12Z,15Z)-octadecatetraenoyl-CoA(4−)]: CHEBI:71489; formula C39H58N7O17P3S, charge -4; SMILES CC/C=C\C/C=C\C/C=C\C/C=C\CCCCC(=O)SCCNC(=O)CCNC(=O)[C@H](O)C(C)(C)COP(=O)([O-])OP(=O)([O-])OC[C@H]1O[C@@H](n2cnc3c(N)ncnc32)[C@H](O)[C@@H]1OP(=O)([O-])[O-]
- oxidized [electron-transfer flavoprotein]: GENERIC:10685; reactive part FAD (CHEBI:57692)
- H(+) [hydron]: CHEBI:15378; formula H, charge 1; SMILES [H+]
Right side:
- (2E,6Z,9Z,12Z,15Z)-octadecapentaenoyl-CoA [(2E,6Z,9Z,12Z,15Z)-octadecapentaenoyl-CoA(4−)]: CHEBI:233740; formula C39H56N7O17P3S, charge -4; SMILES CC/C=C\C/C=C\C/C=C\C/C=C\CC/C=C/C(=O)SCCNC(=O)CCNC(=O)[C@H](O)C(C)(C)COP(=O)([O-])OP(=O)([O-])OC[C@H]1O[C@@H](n2cnc3c(N)ncnc32)[C@H](O)[C@@H]1OP(=O)([O-])[O-]
- reduced [electron-transfer flavoprotein]: GENERIC:10686; reactive part FADH2 (CHEBI:58307)
Reaction SMILES (left to right): CC/C=C\C/C=C\C/C=C\C/C=C\CCCCC(=O)SCCNC(=O)CCNC(=O)[C@H](O)C(C)(C)COP(=O)([O-])OP(=O)([O-])OC[C@H]1O[C@@H](N2C=NC3=C2N=CN=C3N)[C@H](O)[C@@H]1OP(=O)([O-])[O-].CC1=CC2=C(C=C1C)N(C[C@H](O)[C@H](O)[C@H](O)COP(=O)([O-])OP(=O)([O-])OC[C@H]1O[C@@H](N3C=NC4=C3N=CN=C4N)[C@H](O)[C@@H]1O)C1=NC(=O)[N-]C(=O)C1=N2.[H+]>>CC/C=C\C/C=C\C/C=C\C/C=C\CC/C=C/C(=O)SCCNC(=O)CCNC(=O)[C@H](O)C(C)(C)COP(=O)([O-])OP(=O)([O-])OC[C@H]1O[C@@H](N2C=NC3=C2N=CN=C3N)[C@H](O)[C@@H]1OP(=O)([O-])[O-].CC1=CC2=C(C=C1C)N(C[C@H](O)[C@H](O)[C@H](O)COP(=O)([O-])OP(=O)([O-])OC[C@H]1O[C@@H](N3C=NC4=C3N=CN=C4N)[C@H](O)[C@@H]1O)C1=C(N2)C(=O)NC(=O)N1
Status: preliminary, chemically balanced.
Gene Ontology function: GO:0004466 long-chain fatty acyl-CoA dehydrogenase activity
Comment: Inferred from experimental evidence in parent RHEA:17721.
Specific form of: a long-chain 2,3-saturated fatty acyl-CoA + oxidized [electron-transfer flavoprotein] + H(+) = a long-chain (2E)-enoyl-CoA + reduced [electron-transfer flavoprotein] (RHEA:17721)

Enzymes curated in Swiss-Prot (13 proteins, 6 organisms):
- Bos taurus (Bovine): ACADVL, Very long-chain specific acyl-CoA dehydrogenase, mitochondrial (P48818; physiological direction left-to-right; by similarity)
- Homo sapiens (Human): ACADL, Long-chain specific acyl-CoA dehydrogenase, mitochondrial (P28330; physiological direction left-to-right; curator inference; PMID:17564966); ACADVL, Very long-chain acyl-CoA dehydrogenase, mitochondrial (P49748; physiological direction left-to-right; curator inference; PMID:17564966); ACAD9, Complex I assembly factor ACAD9, mitochondrial (Q9H845; physiological direction left-to-right; curator inference; PMID:16020546, PMID:17564966)
- Macaca fascicularis (Crab-eating macaque) (Cynomolgus monkey): ACADL, Long-chain specific acyl-CoA dehydrogenase, mitochondrial (Q60HI0; physiological direction left-to-right; by similarity); ACADVL, Very long-chain specific acyl-CoA dehydrogenase, mitochondrial (Q8HXY7; physiological direction left-to-right; by similarity)
- Mus musculus (Mouse): Acadvl, Very long-chain specific acyl-CoA dehydrogenase, mitochondrial (P50544; physiological direction left-to-right; by similarity); Acadl, Long-chain specific acyl-CoA dehydrogenase, mitochondrial (P51174; physiological direction left-to-right; by similarity); Acad9, Complex I assembly factor ACAD9, mitochondrial (Q8JZN5; physiological direction left-to-right; by similarity)
- Rattus norvegicus (Rat): Acad9, Complex I assembly factor ACAD9, mitochondrial (B1WC61; physiological direction left-to-right; by similarity); Acadl, Long-chain specific acyl-CoA dehydrogenase, mitochondrial (P15650; physiological direction left-to-right; by similarity); Acadvl, Very long-chain specific acyl-CoA dehydrogenase, mitochondrial (P45953; physiological direction left-to-right; by similarity)
- Sus scrofa (Pig): ACADL, Long-chain specific acyl-CoA dehydrogenase, mitochondrial (P79274; physiological direction left-to-right; by similarity)

Literature: PMID:26474213
